Organism: Homo sapiens
Type: enzyme
General function: Involved in calmodulin-dependent protein kinase activity
Domains: Pkinase (PF00069), CaMKII_AD (PF08332)

Associated metabolites
Calcium; Adenosine triphosphate; ADP

Gene Ontology
Function: calmodulin binding; protein kinase activity; protein serine/threonine kinase activity; calmodulin-dependent protein kinase activity; protein binding; atp binding; adenyl ribonucleotide binding; adenyl nucleotide binding; purine nucleoside binding; nucleoside binding; kinase activity; transferase activity, transferring phosphorus-containing groups; transferase activity; catalytic activity; binding
Process: phosphorylation; protein amino acid phosphorylation; phosphate metabolic process; phosphorus metabolic process; cellular metabolic process; metabolic process

References
PMID 12690205

Protein: Calcium/calmodulin-dependent protein kinase (CaM kinase) II beta (gene CAMK2B, UniProt A4D2J9, HMDBP09420, locus 22q12|7p14.3-p14.1)